sulfide oxidation II (flavocytochrome c)

Organisms with evidence: Allochromatium vinosum, Paracoccus pantotrophus
Source: MetaCyc

Identifier: PWY-5274
Pathway class: Sulfide Oxidation
Expected taxonomic range: Bacteria

Reactions in order:
1. hydrogen sulfide + 2 oxidized c-type cytochrome => S0 + 2 reduced c-type cytochrome + 2 H+ (EC 1.8.2.3; RXN-8156)
   enzyme: flavocytochrome c sulfide dehydrogenase [Allochromatium vinosum], encoded by fccA (Alvin_1093) + fccB (Alvin_1092)
   enzyme: sulfide dehydrogenase [Paracoccus pantotrophus], encoded by soxF (O07821); cofactors: FAD; inhibited by hydrogen cyanide, S0, sulfite; located in periplasm (sensu Gram-negative Bacteria)
   enzyme: flavocytochrome c sulfide dehydrogenase, gene not recorded (protein flavocytochrome c cytochrome subunit + flavocytochrome c flavoprotein subunit); inhibited by hydrogen cyanide

Genes (3): fccA, fccB, soxF
